# Terpentedienyl diphosphate
KEGG compound C19815

[Properties]
* Formula: C20H36O7P2
* Exact mass: 450.1936
* Mol weight: 450.44

[Reactions]
* Terpentedienyl diphosphate <=> Terpentetriene + Diphosphate (R09684, EC 4.2.3.36)
* Geranylgeranyl diphosphate <=> Terpentedienyl diphosphate (R09714, EC 5.5.1.15)

[Pathways]
* Biosynthesis of various antibiotics (map00998)
* Metabolic pathways (map01100)
* Biosynthesis of secondary metabolites (map01110)

[Modules]
* Terpentecin biosynthesis, GGAP => terpentecin (M00788)

[Classification]
* Lipids > PR  Prenol lipids > PR01 Isoprenoids > PR0104 C20 isoprenoids (diterpenes) > PR010404 Colensane and clerodane diterpenoids

[Cross-references]
* PubChem: 135626282
* LIPIDMAPS: LMPR0104040003
